Automatic matches of the figure's words to Homo sapiens gene names (unchecked): MAG, LINGO1, RHOA

Caption: Dual MAG receptor model. MAG is envisioned as interacting independently with gangliosides (GD1a or GT1b, MAG-binding determinant highlighted) and with NgR’s (NgR1 or NgR2). In each pathway, MAG engagement results in transmembrane signals. For example, NgR1 interacts with transmembrane signaling molecules p75NTR and Lingo-1 to transduce a signal that results in RhoA activation and inhibition of axon outgrowth. Gangliosides may signal via some of the same components, or via yet undefined components as shown, to activate RhoA, modulate axon and node of Ranvier structures, and stabilize axons. The proximal ganglioside transmembrane signal transducing molecules responsible for MAG’s different biological effects may be shared (as shown) or independent. Additional modulating factors (cAMP, calcium, PKC) and potential pathway crosstalk are not shown (see ).
Paper: Myelin-associated glycoprotein and its axonal receptors. Ronald L. Schnaar, et al. J Neurosci Res. ;87(15):3267-3276. PMC2892843, F3
Pathway figure: Dual MAG receptor model
